Pathway: 5-methoxycarbonylmethyl-2-thiouridine-tRNA biosynthesis
Organism: Lodderomyces elongisporus (strain ATCC 11503 / CBS 2605 / JCM 1781 / NBRC 1676 / NRRL YB-4239) (Yeast) (Saccharomyces elongisporus)

Class: tRNA modification

Member: Cytoplasmic tRNA 2-thiolation protein 2, gene NCS2, UniProt A5DSD3
  Location: Cytoplasm
  Function: Plays a central role in 2-thiolation of mcm(5)S(2)U at tRNA wobble positions of tRNA(Lys), tRNA(Glu) and tRNA(Gln). May act by forming a heterodimer with NCS6 that ligates sulfur from thiocarboxylated URM1 onto the uridine of tRNAs at wobble position. Prior mcm(5) tRNA modification by the elongator complex is required for 2-thiolation. May also be involved in protein urmylation.
  Evidence for the pathway: by sequence model
Member: Cytoplasmic tRNA 2-thiolation protein 1, gene NCS6, UniProt A5E3Q3, EC 2.7.7.-
  Location: Cytoplasm
  Function: Plays a central role in 2-thiolation of mcm(5)S(2)U at tRNA wobble positions of tRNA(Lys), tRNA(Glu) and tRNA(Gln). Directly binds tRNAs and probably acts by catalyzing adenylation of tRNAs, an intermediate required for 2-thiolation. It is unclear whether it acts as a sulfurtransferase that transfers sulfur from thiocarboxylated URM1 onto the uridine of tRNAs at wobble position. Prior mcm(5) tRNA modification by the elongator complex is required for 2-thiolation. May also be involved in protein urmylation.
  Evidence for the pathway: by sequence model
Member: Adenylyltransferase and sulfurtransferase UBA4, gene UBA4, UniProt A5DSR2, EC 2.7.7.-, 2.8.1.-
  Cofactors: Zn(2+)
  Location: Cytoplasm, cytosol
  Function: Plays a central role in 2-thiolation of mcm(5)S(2)U at tRNA wobble positions of cytosolic tRNA(Lys), tRNA(Glu) and tRNA(Gln). Acts by mediating the C-terminal thiocarboxylation of sulfur carrier URM1. Its N-terminus first activates URM1 as acyl-adenylate (-COAMP), then the persulfide sulfur on the catalytic cysteine is transferred to URM1 to form thiocarboxylation (-COSH) of its C-terminus. The reaction probably involves hydrogen sulfide that is generated from the persulfide intermediate and that acts as a nucleophile towards URM1. Subsequently, a transient disulfide bond is formed. Does not use thiosulfate as sulfur donor; NFS1 probably acting as a sulfur donor for thiocarboxylation reactions. Prior mcm(5) tRNA modification by the elongator complex is required for 2-thiolation. May also be involved in protein urmylation.
  Evidence for the pathway: by sequence model
Member: Ubiquitin-related modifier 1, gene URM1, UniProt A5DTV4
  Location: Cytoplasm
  Function: Acts as a sulfur carrier required for 2-thiolation of mcm(5)S(2)U at tRNA wobble positions of cytosolic tRNA(Lys), tRNA(Glu) and tRNA(Gln). Serves as sulfur donor in tRNA 2-thiolation reaction by being thiocarboxylated (-COSH) at its C-terminus by the MOCS3 homolog UBA4. The sulfur is then transferred to tRNA to form 2-thiolation of mcm(5)S(2)U. Prior mcm(5) tRNA modification by the elongator complex is required for 2-thiolation. Also acts as a ubiquitin-like protein (UBL) that is covalently conjugated via an isopeptide bond to lysine residues of target proteins such as AHP1. The thiocarboxylated form serves as substrate for conjugation and oxidative stress specifically induces the formation of UBL-protein conjugates.
  Evidence for the pathway: by sequence model
